formate (Homo sapiens): relations recorded in Recon X
The pairs below are inferred automatically from reactions and complexes. Any citations are for those, not for the pair itself.

formate is produced from 10-formyltetrahydrofolate(2-) [PMID 12937168, 16171773, 19948730]; 5-(methylsulfanyl)-2,3-dioxopentyl phosphate(2-) [PMID 2543672]; GTP(4-) [PMID 7663943, 8068008, 10727395]; N-formyl-L-kynurenine; N-formylanthranilate [PMID 4140137, 4190298]; N-gamma-Acetyl-N-2-Formyl-5-Methoxykynurenamine [PMID 12044950]; S-formylglutathionate(1-) [PMID 4436331, 8460164]; androst-4-ene-3,17-dione [PMID 2171939, 8076586, 16322257]; formamidopyrimidine nucleoside triphosphate [PMID 10727395]; formyl-CoA(4-) [PMID 11341778, 11591435]; hydrogen peroxide [PMID 12044950]; lanosterol [PMID 2007571, 3771545, 7946524, 8619637, 10405341, 11969204 and 1 more]; testosterone [PMID 2171939, 2208160, 8076586]; water [PMID 7663943, 8068008, 10727395].
formate is used to produce 10-formyltetrahydrofolate(2-) [PMID 12937168, 16171773, 19948730]; N-formylanthranilate [PMID 4140137, 4190298]; N-gamma-Acetyl-N-2-Formyl-5-Methoxykynurenamine [PMID 12044950]; NADH(2-); S-formylglutathionate(1-) [PMID 4436331, 8460164]; carbon dioxide; formamidopyrimidine nucleoside triphosphate [PMID 10727395]; hydrogen peroxide [PMID 12044950]; lanosterol [PMID 7946524, 11969204].
formate reacts with (6S)-5,6,7,8-tetrahydrofolate(2-) [PMID 12937168]; 2,5-diamino-6-ribosylamino-4(3H)pyrimidinone 5'-triphosphate [PMID 10727395]; 4,4-dimethyl-5alpha-cholesta-8,14,24-trien-3beta-ol [PMID 7946524, 11969204]; N-acetyl-5-methoxykynuramine [PMID 12044950]; anthranilate [PMID 4140137, 4190298]; carbon dioxide [PMID 12044950]; glutathionate(1-) [PMID 4436331, 8460164].